Pathway: hydrogen sulfide biosynthesis
Organism: Acaryochloris marina (strain MBIC 11017)

Class: Sulfur metabolism

Sub-pathway: sulfite from sulfate
Step 1 of 3: Sulfate adenylyltransferase, gene sat (AM1_4564), UniProt B0BZ94, EC 2.7.7.4
  sulfate + ATP + H(+) = adenosine 5'-phosphosulfate + diphosphate [RHEA:18133]
  Evidence for the pathway: by sequence model
Step 2 of 3: Adenylyl-sulfate kinase, gene cysC (AM1_0406), UniProt B0CAX3, EC 2.7.1.25
  adenosine 5'-phosphosulfate + ATP = 3'-phosphoadenylyl sulfate + ADP + H(+) [RHEA:24152]
  Function: Catalyzes the synthesis of activated sulfate.
  Evidence for the pathway: by sequence model
